Pathway figure: Therapeutic Approach of Melatonin against Omicron and Some Other Variants of SARS-CoV-2
Paper: Potential Therapeutic Approach of Melatonin against Omicron and Some Other Variants of SARS-CoV-2. Rahima Begum, et al. Molecules. 2022 Oct;27(20):6934. PMC9609612, F9
Text mining of the figure suggests these Homo sapiens genes: MAVS, IRF3, OTUD3, RORA, BMAL1, SIRT1, HMGB1
Text mining of the figure suggests these Mus musculus genes: Mavs, Irf3, Otud3, Rora, Bmal1, Sirt1, Hmgb1

Caption: Molecular mechanisms of melatonin in the modulation of the SARS-CoV-2 virus-mediated signaling pathway to induce interferon and interferon-stimulated genes.
